Candidate Homo sapiens genes, from OCR of the figure and alias matching: CDC25A, MYT1, MOS, CDC25B, CDC25C

Caption: A summary of possible p42mpk1 functions during Xenopus oocyte maturation. Progesterone stimulates the translation of maternal mRNAs and triggers the synthesis of the protein kinase Mos, which activates p42mpk1 via MAP kinase kinase. p42mpk1 activates p90rsk, which in turn down-regulates the p34cdc2 inhibitory kinase Myt1. Our results indicate that D2 interferes with p42mpk1signaling in oocytes but does not affect the activation of p42mpk1 and p90rsk. Instead, D2 interferes with the phosphorylation and activation of Plx1. This pathway, which may lead to Cdc25 up-regulation, is triggered by p42mpk1 independently of pre-MPF activation but requires protein synthesis. Expression of D2 also inhibits the nuclear migration and pseudomaturation, which appears to be triggered by the sustained activation of p42mpk1 in the absence of MPF activation.
Paper: A p90rsk Mutant Constitutively Interacting with MAP Kinase Uncouples MAP Kinase from p34cdc2/Cyclin B Activation in Xenopus Oocytes. Anne-Claude Gavin, et al. Mol Biol Cell. 1999 Sep;10(9):2971-2986. PMC25542, Figure 11
Pathway figure: A summary of possible p42mpk1 functions during Xenopus oocyte maturation
